Automatic matches of the figure's words to Homo sapiens gene names (unchecked): IL4, ARG1, CD4

Caption: Mechanism Hypothesis Diagram.
Paper: Flavonoid Group of Smilax glabra Roxb. Regulates the Anti-Tumor Immune Response Through the STAT3/HIF-1 Signaling Pathway. Yingxue Guo, et al. Front Pharmacol. 2022;13:918975. PMC9353186, F7
Pathway figure: Flavonoid Group of Smilax glabra Roxb. Regulates the Anti-Tumor Immune Response Through the STAT3/HIF-1 Signaling Pathway
